Ergosta-7, 9 (11), 22-trien-3Beta-ol Interferes with LPS Docking to LBP, CD14, and TLR4/MD-2 Co-Receptors to Attenuate the NFKB Inflammatory Pathway In Vitro and Drosophila
Ergosta-7, 9 (11), 22-trien-3β-ol Interferes with LPS Docking to LBP, CD14, and TLR4/MD-2 Co-Receptors to Attenuate the NF-κB Inflammatory Pathway In Vitro and Drosophila. Wen-Tsong Hsieh, et al. Int J Mol Sci. 2021 Jun;22(12):6511. PMC8234490, F8

The proposed mechanism represents the anti-inhibiting inflammatory effect of EK100 in LPS-stimulated RAW264.7 cells. Results suggested that EK100 interferes with LPS binding to LBP, CD14, and the TLR4/MD-2 co-receptor, and its activation inhibits TLR4/MyD88-dependent signaling, the phosphorylation of PI3K/AKT/IKK pathways, and the activation of NF-κB signal pathway in LPS-stimulated macrophage-like RAW264.7 cells.

Text mining of the figure suggests these Homo sapiens genes: LBP, CD14, TLR4, MYD88, TIRAP, IL1B
